Caption: RALs. A, structures of RAL natural products; B, proposed biosynthetic pathway of (R)-monocillin II (6) by Rdc5 (HRPKS) and Rdc1 (NRPKS) as well as pochonin D (11). 6 is an early intermediate in the biosynthetic pathway of the natural product radicicol (1). The four featured biosynthetic steps are highlighted in shaded boxes.
Paper: Insights into Radicicol Biosynthesis via Heterologous Synthesis of Intermediates and Analogs. Zhou Hui, et al. J Biol Chem. 2010 Dec 31;285(53):41412-41421. PMC3009867, F1
Pathway figure: Insights into Radicicol Biosynthesis via Heterologous Synthesis of Intermediates and Analogs
